U2AF2: innate immunity interactions
Curated in InnateDB. Organism: Homo sapiens.

RNF2 (RING1B) physically associates with U2AF2 (physical association). anti bait coimmunoprecipitation, epithelial cell, prostate gland, PMID 24457600